microRNA: gga-miR-24-3p
Species: Gallus gallus
Database: miRTarBase
Content: experimentally tested microRNA to target interactions; genes are those of the organism named

Repressed targets with strong evidence (2):
- FNIP2 (folliculin interacting protein 2): Luciferase reporter assay, RNA-seq, qRT-PCR, Western blotting; PMID 34262596
- PEX5L (peroxisomal biogenesis factor 5 like): Luciferase reporter assay, RNA-seq, qRT-PCR, Western blotting; PMID 34262596
